MNXR192220: 4,4'-diapophytoene:FAD oxidoreductase

Reaction: 3 FADH2 (MNXM1105762) + 6 H(+) (MNXM1) + all-trans-4,4'-diaponeurosporene (MNXM729587) = 3 FAD (MNXM1364149) + 15-cis-4,4'-diapophytoene (MNXM728147)
Mass and charge balanced.
Compounds:
- FADH2 (MNXM1105762; chebi:58307), C27H33N9O15P2, charge -2, SMILES CC1=CC2=C(C=C1C)N(C[C@H](O)[C@H](O)[C@H](O)COP(=O)([O-])OP(=O)([O-])OC[C@H]1O[C@@H](N3C=NC4=C3N=CN=C4N)[C@H](O)[C@@H]1O)C1=C(N2)C(=O)NC(=O)N1
- H(+) (MNXM1; mnx:PROTON), H, charge 1, SMILES [H+]
- all-trans-4,4'-diaponeurosporene (MNXM729587; chebi:62743), C30H42, charge 0, SMILES CC(C)=C/C=C/C(C)=C/C=C/C(C)=C/C=C/C=C(C)/C=C/C=C(\C)CCC=C(C)C
- FAD (MNXM1364149; chebi:57692), C27H33N9O15P2, charge 0, SMILES CC1=CC2=C(C=C1C)N(C[C@H](O)[C@H](O)[C@H](O)COP(=O)(O)OP(=O)(O)OC[C@H]1O[C@@H](N3C=NC4=C3N=CN=C4N)[C@H](O)[C@@H]1O)C1=NC(=O)NC(=O)C1=N2
- 15-cis-4,4'-diapophytoene (MNXM728147; chebi:62738), C30H48, charge 0, SMILES CC(C)=CCC/C(C)=C/CC/C(C)=C/C=C\C=C(/C)CC/C=C(\C)CCC=C(C)C
EC numbers: 1.3.8.2 (4,4'-diapophytoene desaturase (4,4'-diapolycopene-forming)); 1.3.8.o

The same reaction in each source database:
- KEGG R07653 (4,4'-diapophytoene:FAD oxidoreductase): 4,4'-Diapophytoene + 3 FAD <=> 4,4'-Diaponeurosporene + 3 FADH2
- MetaCyc RXN-15614: 15-cis-4,4'-diapophytoene + 3 FAD + 3 H+ = all-trans-4,4'-diaponeurosporene + 3 FADH2
- Rhea 42800: 15-cis-4,4'-diapophytoene + 3 FAD + 3 H(+) = all-trans-4,4'-diaponeurosporene + 3 FADH2
- ModelSEED rxn39847 (4,4'-diapophytoene:FAD oxidoreductase): 3 FAD + Dehydrosqualene = 3 FADH2 + 4,4'-Diaponeurosporene
